Equation: N(4)-{beta-D-GlcNAc-(1->2)-alpha-D-Man-(1->3)-[beta-D-GlcNAc-(1->2)-alpha-D-Man-(1->6)]-beta-D-Man-(1->4)-beta-D-GlcNAc-(1->4)-beta-D-GlcNAc}-L-asparaginyl-[protein] + UDP-alpha-D-xylose = N(4)-{beta-D-GlcNAc-(1->2)-alpha-D-Man-(1->3)-[beta-D-GlcNAc-(1->2)-alpha-D-Man-(1->6)]-[beta-D-Xyl-(1->2)]-beta-D-Man-(1->4)-beta-D-GlcNAc-(1->4)-beta-D-GlcNAc}-L-asparaginyl-[protein] + UDP + H(+)
Participants:
- N(4)-{beta-D-GlcNAc-(1->2)-alpha-D-Man-(1->3)-[beta-D-GlcNAc-(1->2)-alpha-D-Man-(1->6)]-beta-D-Man-(1->4)-beta-D-GlcNAc-(1->4)-beta-D-GlcNAc}-L-asparaginyl-[protein]: GENERIC:13526; reactive part N(4)-{beta-D-GlcNAc-(1->2)-alpha-D-Man-(1->3)-[beta-D-GlcNAc-(1->2)-alpha-D-Man-(1->6)]-beta-D-Man-(1->4)-beta-D-GlcNAc-(1->4)-beta-D-GlcNAc}-L-Asn residue (CHEBI:60651)
- UDP-alpha-D-xylose [UDP-α-D-xylose(2−)]: CHEBI:57632; formula C14H20N2O16P2, charge -2; SMILES O=c1ccn([C@@H]2O[C@H](COP(=O)([O-])OP(=O)([O-])O[C@H]3OC[C@@H](O)[C@H](O)[C@H]3O)[C@@H](O)[C@H]2O)c(=O)[nH]1
- N(4)-{beta-D-GlcNAc-(1->2)-alpha-D-Man-(1->3)-[beta-D-GlcNAc-(1->2)-alpha-D-Man-(1->6)]-[beta-D-Xyl-(1->2)]-beta-D-Man-(1->4)-beta-D-GlcNAc-(1->4)-beta-D-GlcNAc}-L-asparaginyl-[protein]: GENERIC:13530; reactive part N(4)-{beta-D-GlcNAc-(1->2)-alpha-D-Man-(1->3)-[beta-D-GlcNAc-(1->2)-alpha-D-Man-(1->6)]-[beta-D-Xyl-(1->2)]-beta-D-Man-(1->4)-beta-D-GlcNAcl-(1->4)-beta-D-GlcNAc}-L-Asn residue (CHEBI:137186)
- UDP [UDP(3−)]: CHEBI:58223; formula C9H11N2O12P2, charge -3; SMILES O=c1ccn([C@@H]2O[C@H](COP(=O)([O-])OP(=O)([O-])[O-])[C@@H](O)[C@H]2O)c(=O)[nH]1
- H(+) [hydron]: CHEBI:15378; formula H, charge 1; SMILES [H+]
Reaction SMILES (left to right): *N[C@@H](CC(=O)N[C@@H]1O[C@H](CO)[C@@H](O[C@@H]2O[C@H](CO)[C@@H](O[C@@H]3O[C@H](CO[C@H]4O[C@H](CO)[C@@H](O)[C@H](O)[C@@H]4O[C@@H]4O[C@H](CO)[C@@H](O)[C@H](O)[C@H]4NC(C)=O)[C@@H](O)[C@H](O[C@H]4O[C@H](CO)[C@@H](O)[C@H](O)[C@@H]4O[C@@H]4O[C@H](CO)[C@@H](O)[C@H](O)[C@H]4NC(C)=O)[C@@H]3O)[C@H](O)[C@H]2NC(C)=O)[C@H](O)[C@H]1NC(C)=O)C(*)=O.O=C1C=CN([C@@H]2O[C@H](COP(=O)([O-])OP(=O)([O-])O[C@H]3OC[C@@H](O)[C@H](O)[C@H]3O)[C@@H](O)[C@H]2O)C(=O)N1>>*N[C@@H](CC(=O)N[C@@H]1O[C@H](CO)[C@@H](O[C@@H]2O[C@H](CO)[C@@H](O[C@@H]3O[C@H](CO[C@H]4O[C@H](CO)[C@@H](O)[C@H](O)[C@@H]4O[C@@H]4O[C@H](CO)[C@@H](O)[C@H](O)[C@H]4NC(C)=O)[C@@H](O)[C@H](O[C@H]4O[C@H](CO)[C@@H](O)[C@H](O)[C@@H]4O[C@@H]4O[C@H](CO)[C@@H](O)[C@H](O)[C@H]4NC(C)=O)[C@@H]3O[C@@H]3OC[C@@H](O)[C@H](O)[C@H]3O)[C@H](O)[C@H]2NC(C)=O)[C@H](O)[C@H]1NC(C)=O)C(*)=O.O=C1C=CN([C@@H]2O[C@H](COP(=O)([O-])OP(=O)([O-])[O-])[C@@H](O)[C@H]2O)C(=O)N1.[H+]
Status: approved, chemically balanced.

Enzymes curated in Swiss-Prot (1 proteins, 1 organisms):
- Arabidopsis thaliana (Mouse-ear cress): XYLT (Q9LDH0; experimental; PMID:10781814, PMID:22024534)

Literature: PMID:15686448, PMID:10781814, PMID:9395463

Enzyme classification: EC 2.4.2.38, glycoprotein 2-beta-D-xylosyltransferase
Gene Ontology function: GO:0050513 glycoprotein 2-beta-D-xylosyltransferase activity
Cross-references: MetaCyc 2.4.2.38-RXN; KEGG R06016
Rhea entry RHEA:10612.
